Organism: Homo sapiens
Source: CORUM
Purification: coimmunoprecipitation
Reference: PMID 18032696

Subunits (3):
- ITGAV (integrin subunit alpha V): Integrin alpha-V
- ITGB3 (integrin subunit beta 3): Integrin beta-3
- SLC3A2 (solute carrier family 3 member 2): Amino acid transporter heavy chain SLC3A2

Complex: ITGAV-ITGB3-SLC3A2 complex
Synonyms: integrin complex
Functions: plasma membrane; cell adhesion; cell motility
